Adenosine monophosphate-protein transferase FICD (gene FICD, UniProt Q9BVA6, HMDBP11737, locus 12q24.1); also called AMPylator FICD, FIC domain-containing protein, Huntingtin yeast partner E, Huntingtin-interacting protein 13, Huntingtin-interacting protein E, HIP-13

Organism: Homo sapiens
EC: 2.7.7.108, 3.1.4.-
Specific function: Adenylyltransferase that mediates the addition of adenosine 5'-monophosphate (AMP) to specific residues of target proteins. Able to inactivate Rho GTPases in vitro by adding AMP to RhoA, Rac and Cdc42. It is however unclear whether it inactivates GTPases in vivo and physiological substrates probably remain to be identified.
Domains: Fic (PF02661)

Reactions:
Adenosine triphosphate + [protein] = Pyrophosphate + [protein]-AMP (experimental data)

Associated metabolites:
Adenosine triphosphate; Pyrophosphate

Gene Ontology:
Biological process: negative regulation of Rho GTPase activity
Cellular component: integral to membrane
Molecular function: protein adenylyltransferase activity; ATP binding